Organism: Homo sapiens

Regulation collected from pathway and interaction resources:
AR (Androgen receptor) regulates transcription of [this gene product] [HTRIdb; PMID 20610535]
ESR2 (Estrogen receptor beta) regulates transcription of [this gene product] [PAZAR; PMID 21235772]
FOXP3 (Forkhead box protein P3) regulates transcription of [this gene product] [HTRIdb; PMID 20554955]
TRIM28 (Transcription intermediary factor 1-beta) regulates transcription of [this gene product] [ENCODE-proximal, PAZAR; PMID 17542650]

Intercellular roles and location: intracellular

Target: ZNF436
Identifier: Q9C0F3
Protein name: Zinc finger protein 436